Category: Caspases
Organism: Homo sapiens
Source: Wang, function

Members (18):
1. ADAM12, CAPN1, CAPN2, CASP1, CASP10, CASP2, CASP3, CASP6, CASP7, CASP8, CASP9, F10, F11, F2, F5, F7, F9, LCP1